Causal activity model. Organism: Danio rerio.

1. activity of ap1g1 [PMID 37108275]
   is causally upstream of or within regulation of fertilization [PMID 37108275]

2. activity of ap1g1 [PMID 37108275]
   is causally upstream of or within regulation of intestinal epithelial structure maintenance [PMID 37108275]

3. activity of ap1g1 [PMID 37108275]
   is causally upstream of or within central nervous system neuron development [PMID 37108275]

Gene products: ap1g1

Model: Central nervous system neuron development enabled by ap1g1 Drer